tetrahydrofolate biosynthesis

Organism: Arabidopsis thaliana
Source: AraCyc 15.0

Reactions in order:
1. 4-aminobenzoate + (7,8-dihydropterin-6-yl)methyl diphosphate => 7,8-dihydropteroate + diphosphate (EC 2.5.1.15; H2PTEROATESYNTH-RXN)
   enzyme: dihydropteroate synthase, encoded by AT4G30000.2; evidence: computational
   enzyme: hydroxymethyldihydropterin pyrophosphokinase/ dihydropteroate synthase, encoded by HPPK/DHPS2 (AT1G69190.1); inhibited by sulfanilamide; Km 4-aminobenzoate 5 µM; located in cytosol; evidence: computational, experimental, PMID 17289662
2. L-glutamate + 7,8-dihydropteroate + ATP => H+ + 7,8-dihydrofolate monoglutamate + phosphate + ADP (EC 6.3.2.12; DIHYDROFOLATESYNTH-RXN; location: mitochondrial lumen)
   enzyme: dihydrofolate synthetase, encoded by DFA (AT5G41480.1); located in mitochondrial matrix; evidence: experimental, PMID 11752472
3. a 7,8-dihydrofolate + NADPH + H+ => a tetrahydrofolate + NADP+ (EC 1.5.1.3; DIHYDROFOLATEREDUCT-RXN)
   enzyme: dihydrofolate reductase, encoded by AT2G16370.1, AT2G21550.1, AT4G34570.1; evidence: computational

Genes (6): AT4G30000, AT1G69190, GLA1, THY-1, AT2G21550, THY-2

Identifier: PWY-6614
Synonyms: folic acid biosynthesis; folate biosynthesis; THF biosynthesis
Pathway class: Folate Biosynthesis
Linked pathways: a tetrahydrofolate -> folate polyglutamylation; tetrahydropteroyl mono-L-glutamate -> folate polyglutamylation
Evidence: experimental

Summary:
General Background

Tetrahydrofolate (vitamin B9) and its derivatives, commonly termed folates, are essential cofactors that facilitate the transfer of one-carbon units from donor molecules into important biosynthetic pathways leading to methionine, purine, and pyrimidine biosynthesis. Folates also mediate the interconversion of serine and glycine, play a role in histidine catabolism [PMID 11001804], and in plants are also involved in photorespiration, amino acid metabolism and chloroplastic protein biosynthesis [PMID 11960743] [PMID 12644692].

Folates are abundant in green leaves, and folic acid was initially isolated from a large amount (four tons) of spinach leaves. The name folate is derived from the Latin folium (leaf) [PMID 3067148].

Folates are modified by the addition of glutamate moieties conjugated one to another via a series of γ-glutamyl links to form an oligo-γ-glutamyl tail. The polyglutamylated forms are usually preferred by the enzymes that use folates since the turnover rate of those compounds is markedly increased [PMID 9190084]. In addition, in eukaryotic cells the glutamylated forms of folate facilitate the retention of the vitamin within the cell and its subcellular compartments [PMID 1916088].

The product of this pathway, tetrahydropteroyl mono-L-glutamate (tetrahydropteroylmonoglutamate, H4PteGlu1, THF), is merely the parent structure of this large family of coenzymes. Members of the family differ in the oxidation state of the pteridine ring, the character of the one-carbon substituent at the N5 and N10 positions (see folate transformations I), and the number of conjugated glutamate residues (see folate polyglutamylation).

About This Pathway

This pathway for the de novo biosynthesis of folates is found in bacteria, fungi, and plants. Folates are tripartite molecules and are made up of a pterin, 4-aminobenzoate and L-glutamate moieties. The first two are synthesized from GTP and chorismate, respectively (see pathway 6-hydroxymethyl-dihydropterin diphosphate biosynthesis I for the biosynthesis of the former). The consecutive action of the FolK, FolP, FolC, and FolA enzymes finally produces the final product, tetrahydropteroyl mono-L-glutamate [PMID 12039964].

In plants the pterin moiety is formed from GTP in the cytosol, which couples to pABA (synthesized in plastids) in mitochondria followed by subsequent glutamylation and reduction steps which may take place in cytosol, mitochondria and plastids [PMID 11960743, 11752472]. The recent discovery that folylpolyglutamate synthases are present in cytosol, mitochondria and plastids with each of them encoded by a different gene in Arabidopsis thaliana [PMID 11752472] points to the fact that at least parts of the pathway can be carried out independently in those compartments.

In addition to the de novo pathway, many organisms also possess salvage pathways that are used to re-synthesize tetrahydrofolate from breakdown products of folates in the cell, such as 5 or 10-formyl-tetrahydrofolate.

About Folates In Animals

While plants and many microorganisms can synthesize folate coenzymes by the de novo synthesis pathway, vertebrates are absolutely dependent on nutritional sources, making folate a vitamin. Food folates exist mainly as N5-methyl-tetrahydropteroyl mono-L-glutamate (5-methyl-H4PteGlun) and 10-formyl-tetrahydrofolate mono-L-glutamate (formyl-H4PteGlun) [PMID 405403].

Polyglutamyl folates are hydrolyzed to folylmonoglutamates by γ-glutamyl hydrolase, and metabolized within the enterocyte into 5-methyl-H4PteGlu1. This monoglutamyl folate coenzyme is the plasma form of the vitamin [PMID 13906633, 2736319], and is transported to peripheral tissues where it is demethylated by the vitamin B12-dependent folylpolyglutamate γ-glutamyl hydrolase to monoglutamyl tetrahydrofolate (H4PteGlu1).

Insufficient supply of the vitamin in vertebrates leads to anemia in adults, and has been shown to cause neural tube malformation in human embryos [PMID 11744531]. In addition, folate defficiency has been linked to a number of other birth defects, several types of cancer, dementia, affective disorders, Down's syndrom, and serious conditions affecting pregnancy outcome (for a review, see [PMID 11001804]).
